Regulon: Rex regulon
Species: Thermosipho africanus TCF52B
Database: RegPrecise 3
Biological process: Energy metabolism
Effector: NADH
Regulator family: Rex
Regulator locus tag: THA_1697
Regulog: Rex - Thermotogales
Regulator type: Transcription factor
Regulation mode: repressor
Size: 16 genes in 7 operons
Method: comparative genomics reconstruction; positions are relative to the first gene's start codon

Regulated operons:
- TM1420-TM1421-TM1423-hydC-hydB-hydA-rex1. Sites: TcGTGAAAATaaTaACgt at -49 (score 4.9); acGTtAtAtTTTTCACgA at -35 (score 5). Genes: TM1420 (THA_782): Fe-hydrogenase, thioredoxin subunit, 2Fe-2S cluster binding protein; TM1421 (THA_783): Fe-hydrogenase, 2Fe-2S iron-sulfur cluster binding protein; TM1423 (THA_784): predicted protein serine/threonine phosphatase; hydC (THA_785): Fe-hydrogenase, gamma subunit, FeS cluster containing; hydB (THA_786): Fe-hydrogenase, beta subunit, FeS cluster, FMN, NAD(P)H dehydrogenase activity; hydA (THA_787): Fe-hydrogenase, alpha subunit, FeS cluster, hydrogenase activity; rex1 (THA_788): Redox sensitive transcriptional regulator paralog, Rex family.
- noxE2. Site: AAGTTAAATTATTCTCAA at -38 (score 4.8). Genes: noxE2 (THA_982): NADH oxidase (EC 1.6.99.3).
- hycD. Site: TTGTGAtAtaaTTtACtt at -106 (score 4.7). Genes: hycD (THA_1808): NAD-reducing Fe-hydrogenase, subunit HycD (EC 1.12.7.2).
- adhA. Sites: TcGTGAAAAaaTTaACgA at -95 (score 5.3); TTGTGAAAATATTCACAG at -29 (score 5.1). Genes: adhA (THA_374): Alcohol dehydrogenase (EC 1.1.1.1), Fe-dependent.
- TM0179. Site: TTGTGAATTTTTGCACTA at -35 (score 4.9). Genes: TM0179 (THA_713): hypothetical protein.
- gap-pgk-tpi. Site: TaGTaAAAtTTTTCACgA at -44 (score 5.2). Genes: gap (THA_1607): NAD-dependent glyceraldehyde-3-phosphate dehydrogenase (EC 1.2.1.12); pgk (THA_1606): Phosphoglycerate kinase (EC 2.7.2.3); tpi (THA_1605): Triosephosphate isomerase (EC 5.3.1.1).
- hycA-hycB. Sites: aaGTGAAAtTTTTtACtt at -65 (score 4.6); TTGTGAAAAacaTgtCgA at 12 (score 4.2). Genes: hycA (THA_1559): NAD-reducing Fe-hydrogenase, subunit HycA (EC 1.12.7.2); hycB (THA_1558): NAD-reducing Fe-hydrogenase, subunit HycB (EC 1.12.7.2).
